Pathway figure: Exploring major signaling cascades in melanomagenesis: a rationale route for targetted skin cancer therapy
Paper: Exploring major signaling cascades in melanomagenesis: a rationale route for targetted skin cancer therapy. Paola M. Dantonio, et al. Biosci Rep. 2018 Oct 31;38(5):BSR20180511. PMC6167501, F1
Candidate Homo sapiens genes, from OCR of the figure and alias matching: GRB2, NF1, FOS, MYC, JUN, PYY

Caption: (A) In regular conditions, ligands such as growth factors or mitogens bind to the RTK, which is activated by autophosphorylation. Phosphotyrosine residues recruit adaptor protein Grb2 and Sos, promoting Ras:GTP association. Activated by GAPs such as NF1, Ras hydrolyzes GTP and activates Raf, the first effector kinase in the MAPK pathway. Raf then phosphorylates MEK, which in turn phosphorylates ERK. p-ERK activates cytoplasmic and nuclear substrates. (B) In melanoma cells, mutations in Ras may impair its capacity to hydrolyze GTP, therefore remaining activated. Loss of function mutations on NF1 are involved in the same mechanism, promoting sustained Ras:GTP association. Mutations in B-Raf kinase are the most frequent in melanoma, causing continued phosphorylation of MEK and downstream targets. The pathway can be targetted at any level by specific inhibitors.
